TOM70 (SGD:S000005065)
GO-CAM causal activity model. Organism: Saccharomyces cerevisiae S288C.

Annotated activities:
- TOM70 acts in protein import into mitochondrial matrix [mutant phenotype: PMID 8132642]
- TOM70 acts in protein insertion into mitochondrial inner membrane [direct assay, mutant phenotype: PMID 2177474]
- TOM70 acts in mitochondrial protein import pathway [genetic interaction: PMID 18007655]
- TOM70 has obsolete mitochondrion targeting sequence binding [mutant phenotype: PMID 11054285]
Other statements:
- TOM70 (contributes to transmembrane protein transporter activity) [mutant phenotype: PMID 2177474]
- TOM70 (located in mitochondrial outer membrane) [direct assay: PMID 16689936]
- TOM70 (located in mitochondrial outer membrane) [high throughput direct assay: PMID 16407407]
- TOM70 (located in mitochondrion) [direct assay: PMID 11502169]
- TOM70 (located in mitochondrion) [high throughput direct assay: PMID 16823961]
- TOM70 (located in mitochondrion) [high throughput direct assay: PMID 24769239]
- TOM70 (part of mitochondrial outer membrane translocase complex) [direct assay: PMID 9774667]